AgaR2 regulon
Photorhabdus luminescens subsp. laumondii TTO1, RegPrecise 3

Biological process: N-acetylgalactosamine utilization
Effector: Galactosamine-6-phosphate; N-acetylgalactosamine-6-phosphate
Regulator family: DeoR
Regulator locus tag: plu0832
Regulog: AgaR2 - Enterobacteriales
Regulator type: Transcription factor
Regulation mode: repressor
Size: 9 genes in 1 operons
Method: comparative genomics reconstruction; positions are relative to the first gene's start codon

Regulated operons:
- agaR-agaZ-agaS-agaB-II-agaC-II-agaD-II-agaF-II-agaY-agaH. Site: CTTTCG-(13)-CGAAAC at -176 (score 7.8). Genes: agaR (plu0832): Transcriptional repressor of N-acetylgalactosamine utilization, DeoR family; agaZ (plu0833): Tagatose-6-phosphate kinase (EC 2.7.1.144); agaS (plu0834): Galactosamine-6-phosphate isomerase (EC 5.3.1.-); agaB-II (plu0835): PTS system, predicted galactosamine-specific IIB component (EC 2.7.1.69); agaC-II (plu0836): PTS system, predicted galactosamine-specific IIC component (EC 2.7.1.69); agaD-II (plu0837): PTS system, predicted galactosamine-specific IID component (EC 2.7.1.69); agaF-II (plu0838): PTS system, N-acetylgalactosamine- and galactosamine-specific IIA component (EC 2.7.1.69); agaY (plu0839): Tagatose-1,6-bisphosphate aldolase (EC 4.1.2.-); agaH (plu0840): Predicted secreted ?-N-acetylgalactosaminidase (EC 3.2.1.49), GH36 family.
